MNXR180626: R_Ex11

Reaction: hv [side 1] = hv [side 2]
Mass and charge balanced. Transport between compartments.
Compounds:
- hv (MNXM527199; seedM:cpd30058)

The same reaction in each source database:
- ModelSEED rxn34294 (R_Ex11): hv [outside] = hv [inside]
